MNXR121702: RXN-4224.c

Reaction: Delta24-25-sitosterol + H(+) + NADPH = sitosterol + NADP(+)
Mass and charge balanced.

The same reaction in each source database:
- MetaCyc RXN-4224: sitosterol + NADP+ <= Delta24-25-sitosterol + NADPH + H+
- ModelSEED rxn23908 (RXN-4224.c): NADPH + H+ + delta24-25-sitosterol = NADP + Sitosterol
- ModelSEED rxn23909 (RXN-4224.r): NADPH + H+ + delta24-25-sitosterol = NADP + Sitosterol
